Organism: Homo sapiens
Source: miRTarBase
Content: experimentally tested microRNA to target interactions; genes are those of the organism named

Repressed targets with strong evidence (4):
- ARRB1 (arrestin beta 1): Luciferase reporter assay; PMID 24147004
- ESD (esterase D): Luciferase reporter assay; PMID 24147004
- PPIG (peptidylprolyl isomerase G): Luciferase reporter assay; PMID 24147004
- ZNF395 (zinc finger protein 395): Luciferase reporter assay, qRT-PCR, Western blot (site GAGUUUGUCUUAUUGGCGCCUUU, GAGUUUGUCUUAUUGGCGGGUUU); PMID 24599008

Weak evidence from HITS-CLIP, PMID 19536157 (1):
PRX

Weak evidence from HITS-CLIP, PMID 23824327 (3):
RHOF, GLP2R, RBMS2

Weak evidence from PAR-CLIP, PMID 22291592 (1):
- KPNB1 (karyopherin subunit beta 1)

Weak evidence from PAR-CLIP, PMID 23446348 (1):
- ACTB (actin beta)

Weak evidence from PAR-CLIP, PMID 23592263 (4):
ZBTB45, HSD11B1L, UNC13A, LHFPL3

Weak evidence from PAR-CLIP, PMID 23708386 (1):
- AATF (apoptosis antagonizing transcription factor)

Weak evidence from PAR-CLIP, PMID 24398324 (2):
- VANGL1 (VANGL planar cell polarity protein 1)
- VAV3 (vav guanine nucleotide exchange factor 3)

Weak evidence from PAR-CLIP, PMID 26701625 (3):
- ANKRD23 (ankyrin repeat domain 23)
- SKI (SKI proto-oncogene)
- ZNF516 (zinc finger protein 516)

microRNA: hsa-miR-525-3p
